# Rv2827c regulon

Organism: Mycobacterium tuberculosis H37Rv
Source: CoryneRegNet 7

Activated targets (1):
- Rv2827c, hypothetical protein: site AATCACTTGATTTAGGA, experimental (Minch et al. 2015), PMID 25581030

Repressed targets (1):
- phoP (Rv0757), two component system response transcriptional positive regulator PhoP: site AAATCAGCTTGGA, experimental (Minch et al. 2015), PMID 25581030

Regulator gene: hypothetical protein
